Organism: Shewanella halifaxensis HAW-EB4
Source: RegPrecise 3
Regulator type: RNA regulatory element
Size: 2 genes in 2 operons
Method: comparative genomics reconstruction; positions are relative to the first gene's start codon

Regulated operons:
Operon add
  Element: AAAATTAGCGGTTAA... at -189 (score 72.8)
  add (Shal_3477): Adenosine deaminase (EC 3.5.4.4)
Operon pbuG
  Element: GCGCCAACAATTTAT... at -240 (score 53.8)
  pbuG (Shal_3750): Guanine/hypoxanthine permease PbuG

Regulon: Purine regulon
Biological process: Purine metabolism
Effector: Adenine; Guanine
Regulator family: RF00167
Regulog: Purine - Shewanellaceae
